SLC12A6 (Homo sapiens): relations recorded in Recon X
These relations were computed from reaction records, so a cited paper may support only one of the underlying steps.

SLC12A6 catalyses a step that follows the step catalysed by ADA [PMID 8663127, 10187864, 10347194, 10600773, 12381379, 12657561 and 2 more]; AKR1A1 [PMID 8663127, 10187864, 10347194, 10600773, 12009299, 12657561 and 2 more]; AKR1B1 [PMID 8663127, 10187864, 10347194, 10600773, 12009299, 12657561 and 2 more]; ALDH1A3 [PMID 5498429, 8663127, 10187864, 10347194, 10600773, 12657561 and 1 more]; ALDH3A1 [PMID 5498429, 8663127, 10187864, 10347194, 10600773, 12657561 and 1 more]; ALDH3B1 [PMID 5498429, 8663127, 10187864, 10347194, 10600773, 12657561 and 1 more]; ALDH3B2 [PMID 5498429, 8663127, 10187864, 10347194, 10600773, 12657561 and 1 more]; AMPD1 [PMID 1400401, 2345176, 8663127, 10187864, 10347194, 10600773 and 2 more]; AMPD2 [PMID 1400401, 2345176, 8663127, 10187864, 10347194, 10600773 and 2 more]; AMPD3 [PMID 1400401, 2345176, 8663127, 10187864, 10347194, 10600773 and 2 more]; AOC1 [PMID 2051998, 3111885, 7040832, 8663127, 8920635, 9119395 and 15 more]; AOC2 [PMID 4156831, 8255365, 8663127, 8920635, 9653080, 9924972 and 11 more]; AOC3 [PMID 2051998, 3111885, 4156831, 7040832, 8255365, 8663127 and 22 more]; ATP1A1 [PMID 2430951, 2477373, 2559024, 2838329, 8663127, 8798450 and 20 more]; ATP1A2 [PMID 2430951, 2477373, 2559024, 2838329, 8663127, 8798450 and 20 more]; ATP1A3 [PMID 2430951, 2477373, 2559024, 2838329, 8663127, 8798450 and 20 more]; ATP1A4 [PMID 2430951, 2477373, 2559024, 2838329, 8663127, 8798450 and 20 more]; ATP1B1 [PMID 2430951, 2477373, 2559024, 2838329, 8663127, 8798450 and 20 more]; ATP1B2 [PMID 2430951, 2477373, 2559024, 2838329, 8663127, 8798450 and 20 more]; ATP1B3 [PMID 2430951, 2477373, 2559024, 2838329, 8663127, 8798450 and 20 more]; ATP1B4 [PMID 8663127, 8833915, 9159180, 10187864, 10347194, 10456317 and 4 more]; ATP4A [PMID 1656976, 2160952, 7900835, 8045293, 8663127, 10187864 and 8 more]; ATP4B [PMID 1656976, 2160952, 7900835, 8045293, 8663127, 10187864 and 8 more]; CDA [PMID 7923172, 8001985, 8422236, 8663127, 10187864, 10347194 and 5 more]; CLTRN [PMID 8663127, 10187864, 10347194, 10600773, 12657561, 12739168 and 6 more].
SLC12A6 catalyses a step that follows the step catalysed by CTH [PMID 6461656, 8663127, 10187864, 10347194, 10600773, 10727430 and 3 more]; DCTD [PMID 7642519, 7685356, 8663127, 10187864, 10347194, 10600773 and 2 more]; FTCD [PMID 8663127, 10187864, 10347194, 10600773, 12657561, 14697341 and 1 more]; GDA [PMID 8663127, 10075721, 10187864, 10347194, 10600773, 12657561 and 1 more]; GMPR [PMID 8188226, 8663127, 10187864, 10347194, 10600773, 12009299 and 2 more]; GMPR2 [PMID 8188226, 8663127, 10187864, 10347194, 10600773, 12009299 and 2 more]; GNPDA1 [PMID 8663127, 9714720, 10187864, 10347194, 10600773, 12657561 and 1 more]; GNPDA2 [PMID 8663127, 9714720, 10187864, 10347194, 10600773, 12657561 and 1 more]; HAL [PMID 8530107, 8663127, 10187864, 10347194, 10600773, 12657561 and 1 more]; HIBCH [PMID 3888072, 8663127, 10187864, 10347194, 10600773, 12657561 and 1 more]; HMBS [PMID 2875434, 8663127, 10187864, 10347194, 10600773, 12657561 and 1 more]; IDH1 [PMID 319948, 894284, 3003502, 4436326, 5114531, 8663127 and 5 more]; IDH2 [PMID 319948, 894284, 3003502, 4436326, 5114531, 8663127 and 5 more]; LPO [PMID 8663127, 10187864, 10347194, 10600773, 10753880, 12657561 and 2 more]; MAOA [PMID 4156831, 8255365, 8663127, 8920635, 9653080, 9924972 and 11 more]; MAOB [PMID 4156831, 8255365, 8663127, 8920635, 9653080, 9924972 and 11 more]; PNPO [PMID 6380540, 8663127, 10187864, 10347194, 10600773, 12657561 and 1 more]; PRDX6 [PMID 8663127, 10187864, 10347194, 10600773, 10753880, 12657561 and 2 more]; RHBG [PMID 1417776, 8595899, 8663127, 10187864, 10347194, 10444453 and 7 more]; RPIA [PMID 6403048, 8663127, 10187864, 10347194, 10600773, 12072962 and 4 more]; RRM1 [PMID 1324004, 2206910, 8663127, 10187864, 10347194, 10600773 and 8 more]; RRM2 [PMID 1324004, 2206910, 8663127, 10187864, 10347194, 10600773 and 8 more]; RRM2B [PMID 1324004, 2206910, 8663127, 10187864, 10347194, 10600773 and 8 more]; SDS [PMID 8663127, 10187864, 10347194, 10600773, 12361482, 12657561 and 1 more]; SLC12A1 [PMID 7629105, 8640224, 8663127, 10187864, 10347194, 10600773 and 7 more].
SLC12A6 catalyses a step that follows the step catalysed by SLC12A3 [PMID 8528245, 8663127, 8670281, 8812482, 10187864, 10347194 and 7 more]; SLC12A4 [PMID 8663127, 10187864, 10347194, 10600773, 12657561, 12739168 and 1 more]; SLC12A5 [PMID 8663127, 10187864, 10347194, 10600773, 12657561, 12739168 and 1 more]; SLC12A7 [PMID 8663127, 10187864, 10347194, 10600773, 12657561, 12739168 and 1 more]; SLC1A1 [PMID 8663127, 10187864, 10347194, 10600773, 12657561, 12739168 and 2 more]; SLC1A2 [PMID 8663127, 10187864, 10347194, 10600773, 12657561, 12739168 and 2 more]; SLC1A6 [PMID 8663127, 10187864, 10347194, 10600773, 12657561, 12739168 and 2 more]; SLC1A7 [PMID 8663127, 10187864, 10347194, 10600773, 12657561, 12739168 and 2 more]; SLC24A2 [PMID 8663127, 9478004, 10187864, 10347194, 10484410, 10600773 and 7 more]; SLC24A3 [PMID 8663127, 9478004, 10187864, 10347194, 10484410, 10600773 and 7 more]; SLC26A4 [PMID 8663127, 10187864, 10347194, 10600773, 12657561, 12739168 and 2 more]; SLC4A1 [PMID 2594752, 3015590, 7506871, 7530501, 7683425, 7923606 and 21 more]; SLC4A10 [PMID 8663127, 10187864, 10347194, 10600773, 12657561, 12739168 and 2 more]; SLC4A2 [PMID 2594752, 3015590, 7506871, 7530501, 7683425, 7923606 and 21 more]; SLC4A8 [PMID 8663127, 10187864, 10347194, 10600773, 12657561, 12739168 and 2 more]; SLC4A9 [PMID 8663127, 10187864, 10347194, 10600773, 11302728, 12027221 and 4 more]; SLC6A14 [PMID 8663127, 10187864, 10347194, 10446133, 10600773, 12106695 and 7 more]; SLC6A20 [PMID 8663127, 10187864, 10347194, 10600773, 12657561, 12739168 and 6 more]; SLC6A4 [PMID 7681602, 8663127, 10187864, 10347194, 10600773, 12106695 and 8 more]; SLC6A5 [PMID 8183239, 8663127, 9845349, 10187864, 10347194, 10600773 and 8 more]; SLC6A6 [PMID 1324004, 2206910, 8010975, 8663127, 10187864, 10347194 and 12 more]; SLC7A9 [PMID 8663127, 10187864, 10347194, 10600773, 12657561, 12739168 and 2 more]; SLC9A1 [PMID 2536298, 2581505, 7631746, 8199403, 8595899, 8663127 and 7 more]; SLC9A2 [PMID 2536298, 2581505, 7631746, 8199403, 8595899, 8663127 and 7 more]; SLC9A3 [PMID 2536298, 2581505, 7631746, 8199403, 8595899, 8663127 and 7 more].
SLC12A6 catalyses a step that follows the step catalysed by SLC9A7 [PMID 8663127, 10187864, 10347194, 10600773, 11279194, 12657561 and 3 more]; SLC9A8 [PMID 8663127, 10187864, 10347194, 10600773, 11279194, 12657561 and 3 more].
SLC12A6 catalyses a step that precedes the step catalysed by AKR1A1 [PMID 8663127, 10187864, 10347194, 10600773, 12009299, 12657561 and 2 more]; AKR1B1 [PMID 8663127, 10187864, 10347194, 10600773, 12009299, 12657561 and 2 more]; ATP1A1 [PMID 2430951, 2477373, 2559024, 2838329, 8663127, 8798450 and 19 more]; ATP1A2 [PMID 2430951, 2477373, 2559024, 2838329, 8663127, 8798450 and 19 more]; ATP1A3 [PMID 2430951, 2477373, 2559024, 2838329, 8663127, 8798450 and 19 more]; ATP1A4 [PMID 2430951, 2477373, 2559024, 2838329, 8663127, 8798450 and 19 more]; ATP1B1 [PMID 2430951, 2477373, 2559024, 2838329, 8663127, 8798450 and 19 more]; ATP1B2 [PMID 2430951, 2477373, 2559024, 2838329, 8663127, 8798450 and 19 more]; ATP1B3 [PMID 2430951, 2477373, 2559024, 2838329, 8663127, 8798450 and 19 more]; ATP1B4 [PMID 8663127, 8833915, 9159180, 10187864, 10347194, 10456317 and 4 more]; ATP4A [PMID 1656976, 2160952, 7900835, 8045293, 8663127, 10187864 and 7 more]; ATP4B [PMID 1656976, 2160952, 7900835, 8045293, 8663127, 10187864 and 7 more]; CLTRN [PMID 8663127, 10187864, 10347194, 10600773, 12657561, 12739168 and 6 more]; CTPS1 [PMID 8663127, 10187864, 10347194, 10600773, 12657561, 121106695]; DCTD [PMID 7642519, 7685356, 8663127, 10187864, 10347194, 10600773 and 2 more]; GLUL [PMID 8663127, 10187864, 10347194, 10600773, 12657561, 121106695]; HIBCH [PMID 3888072, 8663127, 10187864, 10347194, 10600773, 12657561 and 1 more]; LGSN [PMID 8663127, 10187864, 10347194, 10600773, 12657561, 121106695]; LPO [PMID 8663127, 10187864, 10347194, 10600773, 10753880, 12657561 and 2 more]; PNPO [PMID 6380540, 8663127, 10187864, 10347194, 10600773, 12657561 and 1 more]; PRDX6 [PMID 8663127, 10187864, 10347194, 10600773, 10753880, 12657561 and 2 more]; RHBG [PMID 1417776, 8595899, 8663127, 10187864, 10347194, 10444453 and 7 more]; RPIA [PMID 6403048, 8663127, 10187864, 10347194, 10600773, 12072962 and 4 more]; RRM1 [PMID 1324004, 2206910, 8663127, 10187864, 10347194, 10600773 and 8 more]; RRM2 [PMID 1324004, 2206910, 8663127, 10187864, 10347194, 10600773 and 8 more].
SLC12A6 catalyses a step that precedes the step catalysed by RRM2B [PMID 1324004, 2206910, 8663127, 10187864, 10347194, 10600773 and 8 more]; SLC12A1 [PMID 7629105, 8640224, 8663127, 9355073, 9585600, 10187864 and 8 more]; SLC12A3 [PMID 8528245, 8663127, 8670281, 8812482, 10187864, 10347194 and 8 more]; SLC12A4 [PMID 8663127, 10187864, 10347194, 10600773, 12657561, 12739168 and 1 more]; SLC12A5 [PMID 8663127, 10187864, 10347194, 10600773, 12657561, 12739168 and 1 more]; SLC12A7 [PMID 8663127, 10187864, 10347194, 10600773, 12657561, 12739168 and 1 more]; SLC1A1 [PMID 8663127, 10187864, 10347194, 10600773, 12657561, 12739168 and 2 more]; SLC1A2 [PMID 8663127, 10187864, 10347194, 10600773, 12657561, 12739168 and 2 more]; SLC1A6 [PMID 8663127, 10187864, 10347194, 10600773, 12657561, 12739168 and 2 more]; SLC1A7 [PMID 8663127, 10187864, 10347194, 10600773, 12657561, 12739168 and 2 more]; SLC24A2 [PMID 8663127, 9478004, 10187864, 10347194, 10484410, 10600773 and 7 more]; SLC24A3 [PMID 8663127, 9478004, 10187864, 10347194, 10484410, 10600773 and 7 more]; SLC26A4 [PMID 8663127, 10187864, 10347194, 10600773, 12657561, 12739168 and 2 more]; SLC4A1 [PMID 2594752, 3015590, 7506871, 7530501, 7683425, 7923606 and 23 more]; SLC4A10 [PMID 8663127, 10187864, 10347194, 10600773, 12657561, 12739168 and 2 more]; SLC4A2 [PMID 2594752, 3015590, 7506871, 7530501, 7683425, 7923606 and 20 more]; SLC4A8 [PMID 8663127, 10187864, 10347194, 10600773, 12657561, 12739168 and 2 more]; SLC4A9 [PMID 8663127, 10187864, 10347194, 10600773, 11302728, 12027221 and 4 more]; SLC6A14 [PMID 8663127, 10187864, 10347194, 10446133, 10600773, 12106695 and 8 more]; SLC6A20 [PMID 8663127, 10187864, 10347194, 10600773, 12657561, 12739168 and 6 more]; SLC6A4 [PMID 7681602, 8663127, 10187864, 10347194, 10600773, 12106695 and 7 more]; SLC6A5 [PMID 8183239, 8663127, 9845349, 10187864, 10347194, 10600773 and 8 more]; SLC6A6 [PMID 1324004, 2206910, 8010975, 8663127, 10187864, 10347194 and 11 more]; SLC7A9 [PMID 8663127, 10187864, 10347194, 10600773, 12657561, 12739168 and 2 more]; SLC9A1 [PMID 2536298, 2581505, 7631746, 8199403, 8595899, 8663127 and 7 more].
SLC12A6 catalyses a step that precedes the step catalysed by SLC9A2 [PMID 2536298, 2581505, 7631746, 8199403, 8595899, 8663127 and 7 more]; SLC9A3 [PMID 2536298, 2581505, 7631746, 8199403, 8595899, 8663127 and 7 more]; SLC9A7 [PMID 8663127, 10187864, 10347194, 10600773, 11279194, 12657561 and 3 more]; SLC9A8 [PMID 8663127, 10187864, 10347194, 10600773, 11279194, 12657561 and 3 more].
SLC12A6 controls transport of the chemical ammonium [PMID 8663127, 10187864, 10347194, 10600773, 12657561, 121106695]; chloride [PMID 8663127, 10187864, 10347194, 10600773, 12106695, 12368912 and 3 more]; potassium(1+) [PMID 8663127, 10187864, 10347194, 10600773, 12106695, 12368912 and 3 more].